Organism: Homo sapiens
Source: miRTarBase
Content: experimentally tested microRNA to target interactions; genes are those of the organism named

Repressed targets with strong evidence (12):
- CCND2 (cyclin D2): Western blot; PMID 26278219
- CDK6 (cyclin dependent kinase 6): Western blot; PMID 26278219
- CDKN1A (cyclin dependent kinase inhibitor 1A): Western blot; PMID 26278219
- CDKN1B (cyclin dependent kinase inhibitor 1B): Western blot; PMID 26278219
- MMP2 (matrix metallopeptidase 2): Western blot; PMID 26278219
- MMP7 (matrix metallopeptidase 7): Western blot; PMID 26278219
- RAP1A (RAP1A, member of RAS oncogene family): Luciferase reporter assay, qRT-PCR, Western blot; PMID 25636908
- SFRP4 (secreted frizzled related protein 4): Luciferase reporter assay, qRT-PCR; PMID 25872484
- TM4SF1 (transmembrane 4 L six family member 1): Luciferase reporter assay, qRT-PCR; PMID 25872484
- USP26 (ubiquitin specific peptidase 26): Luciferase reporter assay, Western blotting, qRT-PCR; PMID 32760222
- UVRAG (UV radiation resistance associated): Luciferase reporter assay, Microarray, qRT-PCR; PMID 25939713
- ZNF217 (zinc finger protein 217): Immunohistochemistry, Luciferase reporter assay, qRT-PCR, Western blot; PMID 25621839

Weak evidence from HITS-CLIP, PMID 19536157 (3):
CREB5, MIMS1, VHLL

Weak evidence from HITS-CLIP, PMID 21572407 (1):
NWD1

Weak evidence from HITS-CLIP, PMID 23313552 (2):
- ESR2 (estrogen receptor 2)
- FKBP15 (FKBP prolyl isomerase family member 15)

Weak evidence from HITS-CLIP, PMID 23824327 (10):
- MYO10 (myosin X)
- ZNF28 (zinc finger protein 28)
- PDGFA (platelet derived growth factor subunit A)
- BCL7A (BAF chromatin remodeling complex subunit BCL7A)
- WIPF2 (WAS/WASL interacting protein family member 2)
- POU2F1 (POU class 2 homeobox 1)
- TNFRSF12A (TNF receptor superfamily member 12A)
- PRKX (protein kinase cAMP-dependent X-linked catalytic subunit)
- SLC7A6OS (solute carrier family 7 member 6 opposite strand)
- BROX (BRO1 domain and CAAX motif containing)

Weak evidence from HITS-CLIP, PMID 24906430 (2):
- SSX2 (SSX family member 2)
- SSX2B (SSX family member 2B)

Weak evidence from HITS-CLIP, PMID 27418678 (3):
- XRRA1 (X-ray radiation resistance associated 1)
- CACNA1A (calcium voltage-gated channel subunit alpha1 A)
- HOXD12 (homeobox D12)

Weak evidence from HITS-CLIP, PMID 28735896 (1):
SNW1

Weak evidence from PAR-CLIP, PMID 20371350 (5):
TRIM21, TBC1D13, DMRT2, BTG2, EXOC8

Weak evidence from PAR-CLIP, PMID 21572407 (8):
GOLIM4, SAE1, ISG20L2, ERO1A, SHMT1, GINS4, NUTF2, BRAP

Weak evidence from PAR-CLIP, PMID 22012620 (3):
- RNF149 (ring finger protein 149)
- ZNF256 (zinc finger protein 256)
- YWHAE (tyrosine 3-monooxygenase/tryptophan 5-monooxygenase activation protein epsilon)

Weak evidence from PAR-CLIP, PMID 22100165 (3):
- MTHFD1 (methylenetetrahydrofolate dehydrogenase, cyclohydrolase and formyltetrahydrofolate synthetase 1)
- KCNJ10 (potassium inwardly rectifying channel subfamily J member 10)
- VAMP3 (vesicle associated membrane protein 3)

Weak evidence from PAR-CLIP, PMID 23446348 (3):
- CD38 (CD38 molecule)
- COX20 (cytochrome c oxidase assembly factor COX20)
- DOCK4 (dedicator of cytokinesis 4)

Weak evidence from PAR-CLIP, PMID 23592263 (9):
RGL2, CIAPIN1, TSC22D2, SOX4, CALU, POLR2D, ZNF426, TBXA2R, SINHCAF

Weak evidence from PAR-CLIP, PMID 24398324 (2):
- PFN1 (profilin 1)
- PTBP2 (polypyrimidine tract binding protein 2)

Weak evidence from PAR-CLIP, PMID 26701625 (5):
JUNB, PHLDA1, GANAB, E2F3, CRKL

Weak evidence from PAR-CLIP, PMID 27292025 (2):
CAPZA1, ZDHHC9

Weak evidence from qRT-PCR, PMID 26278219 (1):
MMP9

microRNA: hsa-miR-203a-5p
